Pathway figure: Biosynthetic pathway of gentamicin
Paper: Pyridoxal-5′-phosphate-dependent enzyme GenB3 Catalyzes C-3′,4′-dideoxygenation in gentamicin biosynthesis. Shaotong Zhou, et al. Microb Cell Fact. 2021;20:65. PMC7941887, F2
